APBB1 (amyloid beta precursor protein binding family B member 1)
Homo sapiens, PhosphoSitePlus regulatory sites

Protein type: Adaptor/scaffold; Apoptosis; Transcription regulation
UniProt: O00213

Modified sites with a known effect (6):
- K204 acetylation: DGPREHSkSASLLFG | process: transcription, induced | PMID 33938178
- S228 phosphorylation: DSSWATLsQGSPSYG | process: transcription, inhibited | note: inhibits transcriptional activity of  APP in the Fe65-APP complex | PMID 25397632
- Y547 phosphorylation: VQKFQVYyLGNVPVA | domain PID | function: molecular association, regulation | process: transcription, induced | protein binding: RASD1 (disrupted) | note: part of a tripartite complex with APP | PMID 18922798
- T579 phosphorylation: SSSREQWtPSHVSVA | domain PID | function: molecular association, regulation; intracellular localization; protein conformation | protein binding: APP (induced) | note: promotes the amyloidogenic processing of APP;  suppresses FE65-PTB2 dimerization; gamma-secretase cleavage of APP;  cytoplasmic retention by enhancing FE65/APP interaction | PMID 28963516
- S610 phosphorylation: ECRVRFLsFLAVGRD | domain PID | function: molecular association, regulation; intracellular localization; protein conformation | protein binding: APP (disrupted) | PMID 26188042
- K701 acetylation: QSLWGSLkPKRLGAH | process: transcription, induced | PMID 33938178
